IL-23-IL-17 immune axis: Discovery, Mechanistic Understanding, and Clinical Testing
IL-23-IL-17 immune axis: Discovery, Mechanistic Understanding, and Clinical Testing. Sarah L. Gaffen, et al. Nat Rev Immunol. ;14(9):585-600. PMC4281037, F4a

Despite the similarity between IL-17R and TLR/IL-1Rs, studies of IL-17 have revealed several differences in how IL-17R operates. For example, ACT1 is not a positive activator of signaling in any system outside the IL-17R family. ACT1 serves both as a signaling adaptor, to recruit tumour necrosis factor receptor (TNFR)-associated factor (TRAF) proteins to direct activation of several downstream signaling cascades, and as an E3 ligase to mediate ubiquitination of TRAF6. Recruitment and ubiquitination of TRAF6 leads to activation of the canonical NF-κB pathway and the mitogen-activated protein kinase (MAPK) pathways, which include extracellular signal-regulated kinase (ERK), p38 and JUN N-terminal kinase (JNK). Consequently, activation of these pathways by IL-17 is impaired in the absence of either ACT1 or TRAF6, , . Alternatively, ACT1 can recruit TRAF2 and TRAF5, which promote activation of an mRNA stability pathway via the SF2/ASF or HuR complexes, . Regulation of these alternative pathways occurs via inducible ACT1 phosphorylation, which is mediated by Ikki (Ikkε) and TBK1 (), . ACT1 function and stability is in turn regulated by the chaperone protein hsp90. Inhibition of hsp90 results in proteasomal degradation of ACT1, which in turn leads to defective IL-17 signaling. ACT1 appears to be required for most IL-17-dependent signaling events and the majority of phenotypes Act1−/− mice are similar to Il17ra−/− mice. Notably, a single-nucleotide polymorphism (SNP) in ACT1 has been associated with psoriasis. Thus, in the IL-17R family all known signaling emanates from ACT1, which leads to an activation of pro-inflammatory signaling cascades.

Text mining of the figure suggests these Homo sapiens genes: IL17A, IL17RC, IL17RA, HSP90B2P, IKBKE, TBK1, TRAF3IP2, TRAF2, TANK, TRAF5, TRAF6, SRSF1, TRAF3, TNFAIP3, IGKV1-27, TRAF4, USP25, BTRC, EPHB2, MAPK1, MAPK3, GSK3B, TAB3, TAB2, MAP3K7, NR2C2, MAPK11, MAPK12, MAPK13, MAPK14, MAPK8, MAPK9, MAPK10, CHUK, IKBKB, IKBKG, FOS, FOSB, JUN, JUNB, JUND, FOSL1, FOSL2, NFKBIA, NFKB1, MIR23B, NFKBIZ
